Organism: Bos taurus
Type: enzyme
EC: 2.7.11.30
General function: Involved in activin receptor activity, type I
Specific function: On ligand binding, forms a receptor complex consisting of two type II and two type I transmembrane serine/threonine kinases. Type II receptors phosphorylate and activate type I receptors which autophosphorylate, then bind and activate SMAD transcriptional regulators. Receptor for TGF-beta. May also bind activin.

Associated metabolites
Magnesium; Manganese; ADP; Phosphate

Protein: Activin receptor type-1 (gene ACVR1, UniProt Q28041, BMDBP00205)